One subsystem of OptFlux repository model iRsp1095, a genome-scale metabolic model of an organism that the file does not name: 10 reactions.

1. nicotinate-nucleotide--dimethylbenzimidazole phosphoribosyltransferase
   NicotinateD-ribonucleotide + Dimethylbenzimidazole <=> Nicotinate + N1-(5-Phospho-alpha-D-ribosyl)-5,6-dimethylbenzimidazole + H  (cytosol)

2. diaminohydroxyphosphoribosylaminopyrimidine deaminase / 5-amino-6-(5-phosphoribosylamino)uracil reductase
   5-Amino-6-(5'-phosphoribitylamino)uracil + NADP <=> H + 5-Amino-6-(5'-phosphoribosylamino)uracil + NADPH  (cytosol)

3. GTP cyclohydrolase II / 3,4-dihydroxy-2-butanone 4-phosphate synthase
   GTP + 3 H2O => Diphosphate + H + Formate + 2,5-Diamino-6-(5'-phosphoribosylamino)-4-pyrimidineone  (cytosol)

4. diaminohydroxyphosphoribosylaminopyrimidine deaminase / 5-amino-6-(5-phosphoribosylamino)uracil reductase
   H2O + 2,5-Diamino-6-(5'-phosphoribosylamino)-4-pyrimidineone => NH3 + 5-Amino-6-(5'-phosphoribosylamino)uracil  (cytosol)

5. GTP cyclohydrolase II / 3,4-dihydroxy-2-butanone 4-phosphate synthase
   D-Ribulose5-phosphate => Formate + 3,4-Dihydroxy-2-butanone4-phosphate  (cytosol)

6. 6,7-dimethyl-8-ribityllumazine synthase
   3,4-Dihydroxy-2-butanone4-phosphate + 5-Amino-6-(1-D-ribitylamino)uracil => H + 6,7-Dimethyl-8-(1-D-ribityl)lumazine + Orthophosphate + 2 H2O  (cytosol)

7. riboflavin synthase
   2 6,7-Dimethyl-8-(1-D-ribityl)lumazine => Riboflavin + 5-Amino-6-(1-D-ribitylamino)uracil  (cytosol)

8. FMN adenylyltransferase / riboflavin kinase
   Riboflavin + ATP <=> FMN + H + ADP  (cytosol)

9. FMN adenylyltransferase / riboflavin kinase
   FMN + H + ATP <=> Diphosphate + FAD  (cytosol)

10. RXN1288
   5-Amino-6-(5'-phosphoribitylamino)uracil + H2O => Orthophosphate + 5-Amino-6-(1-D-ribitylamino)uracil  (cytosol)

Subsystem: Riboflavin metabolism